Antitumor Effect of Lenvatinib Combined with Alisertib in Hepatocellular Carcinoma by Targeting the DNA Damage Pathway
Antitumor Effect of Lenvatinib Combined with Alisertib in Hepatocellular Carcinoma by Targeting the DNA Damage Pathway. Jianwen Hao, et al. Biomed Res Int. 2021;2021:6613439. PMC8324353, F6

Schematic representation of the antitumor mechanism of the lenvatinib-alisertib combination in HCC. Alisertib, a novel AURKA inhibitor that affects the DNA damage pathway and its downstream signaling, induces hepatocellular carcinoma cell death together with lenvatinib.

Possible Homo sapiens genes, matched automatically to the figure's text: SSB, CDC25B, CDC25C, ATR, BRCA2, BRCA1, CDC25A, ATM
Possible Mus musculus genes, matched automatically to the figure's text: Ssb, Cdc25b, Cdc25c, Atr, Brca2, Brca1, Cdc25a, Atm
